Equation: holo-[(hydroxy)phthioceranic acid synthase] + hexadecanoate + ATP = hexadecanoyl-[(hydroxy)phthioceranic acid synthase] + AMP + diphosphate
Left side:
- holo-[(hydroxy)phthioceranic acid synthase]: GENERIC:15305; reactive part O-(pantetheine-4'-phosphoryl)-L-serine residue (CHEBI:64479)
- hexadecanoate: CHEBI:7896; formula C16H31O2, charge -1; SMILES CCCCCCCCCCCCCCCC(=O)[O-]
- ATP [ATP(4−)]: CHEBI:30616; formula C10H12N5O13P3, charge -4; SMILES Nc1ncnc2c1ncn2[C@@H]1O[C@H](COP(=O)([O-])OP(=O)([O-])OP(=O)([O-])[O-])[C@@H](O)[C@H]1O
Right side:
- hexadecanoyl-[(hydroxy)phthioceranic acid synthase]: GENERIC:15244; reactive part O-(S-hexadecanoylpantetheine-4'-phosphoryl)-L-serine residue (CHEBI:78483)
- AMP [adenosine 5'-monophosphate(2−)]: CHEBI:456215; formula C10H12N5O7P, charge -2; SMILES Nc1ncnc2c1ncn2[C@@H]1O[C@H](COP(=O)([O-])[O-])[C@@H](O)[C@H]1O
- diphosphate [diphosphate(3−)]: CHEBI:33019; formula HO7P2, charge -3; SMILES O=P([O-])([O-])OP(=O)([O-])O
Reaction SMILES (left to right): *N[C@@H](COP(=O)([O-])OCC(C)(C)[C@@H](O)C(=O)NCCC(=O)NCCS)C(*)=O.CCCCCCCCCCCCCCCC(=O)[O-].NC1=NC=NC2=C1N=CN2[C@@H]1O[C@H](COP(=O)([O-])OP(=O)([O-])OP(=O)([O-])[O-])[C@@H](O)[C@H]1O>>*N[C@@H](COP(=O)([O-])OCC(C)(C)[C@@H](O)C(=O)NCCC(=O)NCCSC(=O)CCCCCCCCCCCCCCC)C(*)=O.NC1=NC=NC2=C1N=CN2[C@@H]1O[C@H](COP(=O)([O-])[O-])[C@@H](O)[C@H]1O.O=P([O-])([O-])OP(=O)([O-])O
Status: approved, chemically balanced.
Specific form of: hexadecanoate + holo-[ACP] + ATP = hexadecanoyl-[ACP] + AMP + diphosphate (RHEA:63628)

Enzymes curated in Swiss-Prot (3 proteins, 3 organisms):
- Mycobacterium bovis (strain ATCC BAA-935 / AF2122/97): fadD23 (Q7TVK7; by similarity)
- Mycobacterium tuberculosis (strain ATCC 25618 / H37Rv): fadD23 (P9WQ47; curator inference; PMID:17768256)
- Mycobacterium tuberculosis (strain CDC 1551 / Oshkosh): fadD23 (P9WQ46; by similarity)

Literature: PMID:17389997, PMID:17768256

Enzyme classification: EC 6.2.1.57, long-chain fatty acid adenylase/transferase FadD23
Gene Ontology function: GO:0008922 long-chain fatty acid [acyl-carrier-protein] ligase activity
Cross-references: MetaCyc RXN-18541; KEGG R12398
Comment: Multi-step reaction: RHEA:43708 and RHEA:59172
Rhea entry RHEA:59164.
